Regulatory networks of BTB proteins orchestrating plant growth and development
Plant BTB (Broad-Complex, Tramtrack, and Bric-à-Brac) Proteins: Structural Features, Biological Functions, and Roles in Stress Responses. Ying Zhang, et al. Plants (Basel). 2026 Apr;15(7). PMC13075204, F6

Regulatory networks of BTB proteins orchestrating plant growth and development. (A) Seed germination and flowering time: ABA signaling induces AHT1, which negatively feeds back by degrading ABI5, while BTB-A2s degrade SnRK2.3 to fine-tune germination. For flowering, BPM1 degrades the repressor MYB56, relieving the repression of FT; The CRL3-LRB1/2 complex degrades FRIGIDA (FRI), thereby reducing FLC expression. (B) Shaping plant architecture and organogenesis: In chrysanthemum, CmBT1 inhibit root growth by degrading CmANR1, thereby downregulating CmPIN2. In apple, MdBT2 inhibits adventitious rooting by degrading MdARF8 and stabilizing MdIAA3. In Arabidopsis, ABAP1 negatively regulates DNA replication and leaf development by blocking pre-RC assembly (AtORC1a, AtCDT1a/b) via interaction with AtTCP24. (C) Fruit yield, quality, and defense: In apple, MdBT2 functions as a dual-modulator: it degrades MdMYB73 to reduce fruit acidity, and degrades MdTCP46 to regulate anthocyanin synthesis via MdMYB1. MdPOB1 negatively regulates disease resistance by degrading MdPUB29, which suppresses SA signaling and ROS accumulation. In tomato, SlBTA2 promotes cuticle formation by degrading the repressor SlMYB41, thereby relieving the repression of cutin and wax biosynthesis genes. (D) Integration of diverse signaling pathways: ETO1 targets ACS5 to control ethylene biosynthesis. AtLRB3 is involved in NO signaling by modulating photomorphogenesis regulators. MdBT2 integrates GA and nitrogen signaling by degrading the DELLA protein MdRGL3a to promote plant growth. Solid lines indicate positive regulation/activation; T-bars indicate negative regulation/inhibition; “U” and “26S” denote ubiquitin-proteasome system mediated degradation. This schematic represents a proposed working model synthesized from established literature. This figure was drawn using Microsoft PowerPoint
